CYP39A1 protein (gene CYP39A1, UniProt A6H722, BMDBP01431)

Organism: Bos taurus
Type: enzyme
General function: Secondary metabolites biosynthesis, transport and catabolism

Associated metabolites:
Iron; Heme